Regulation of mitotic nuclear division enabled by dis3l2 Drer
Organism: Danio rerio
Type: Gene Ontology causal activity model

Activities:
1. activity of dis3l2 [mutant phenotype: PMID 40500755]
   is causally upstream of or within neural crest cell differentiation [mutant phenotype: PMID 40500755]
2. activity of dis3l2 [mutant phenotype: PMID 40500755]
   is causally upstream of or within regulation of mitotic nuclear division [mutant phenotype: PMID 40500755]

Gene products: dis3l2